L-arabinose degradation III

16 reactions in ModelSEED biochemistry, ordered through shared intermediates.

1. 2,5-dioxopentanoate:NADP+ 5-oxidoreductase (rxn00196): H2O + NADP + 2,5-Dioxopentanoate => NADPH + 2-Oxoglutarate + 2 H+. EC 1.2.1.26, 1.2.1.3; dG'0 -9.2 +/- 0.6 kcal/mol (eQuilibrator)
2. L-Arabinose:NAD+ 1-oxidoreductase (rxn15236): NAD + beta-L-Arabinose <=> NADH + H+ + L-Arabinono-1,4-lactone. EC 1.1.1.46; dG'0 -2.2 +/- 0.5 kcal/mol (eQuilibrator)
3. L-Arabinono-1,4-lactone lactonohydrolase (rxn01830): H2O + L-Arabinono-1,4-lactone => H+ + L-Arabinonate. EC 3.1.1.15; dG'0 -5.9 +/- 0.6 kcal/mol (eQuilibrator)
4. L-arabonate dehydratase (rxn20001): L-Arabinonate => H2O + 2-dehydro-3-deoxy-L-arabinonate. EC 4.2.1.25; dG'0 -8.6 +/- 0.3 kcal/mol (eQuilibrator)
5. L-Arabinose:NAD+ 1-oxidoreductase (rxn15237): NAD + alpha-L-Arabinose <=> NADH + H+ + L-Arabinono-1,4-lactone. EC 1.1.1.46; dG'0 -2.2 +/- 0.5 kcal/mol (eQuilibrator)
6. RXN-8774.c.metaexp.ARABINOSE_NADP_NADPH (rxn37366): NADP + alpha-L-arabinopyranose <=> NADPH + H+ + L-Arabinono-1,4-lactone. EC 1.1.1.46; dG'0 -0.8 +/- 0.5 kcal/mol (eQuilibrator)
7. RXN-8774.c.metaexp.ARABINOSE_NAD_NADH (rxn37367): NAD + alpha-L-arabinopyranose <=> NADH + H+ + L-Arabinono-1,4-lactone. EC 1.1.1.46; dG'0 -0.8 +/- 0.5 kcal/mol (eQuilibrator)
8. RXN-8774.c.metaexp.BETA-L-ARABINOSE_NADP_NADPH (rxn37368): NADP + beta-L-arabinopyranose <=> NADPH + H+ + L-Arabinono-1,4-lactone. EC 1.1.1.46; dG'0 -0.8 +/- 0.5 kcal/mol (eQuilibrator)
9. RXN-8774.c.metaexp.BETA-L-ARABINOSE_NAD_NADH (rxn37369): NAD + beta-L-arabinopyranose <=> NADH + H+ + L-Arabinono-1,4-lactone. EC 1.1.1.46; dG'0 -0.8 +/- 0.5 kcal/mol (eQuilibrator)
10. RXN-8774.c.metaexp.CPD-12045_NADP_NADPH (rxn37370): NADP + alpha-L-Arabinose <=> NADPH + H+ + L-Arabinono-1,4-lactone. EC 1.1.1.46; dG'0 -2.2 +/- 0.5 kcal/mol (eQuilibrator)
11. RXN-8774.c.metaexp.CPD-12046_NADP_NADPH (rxn37371): NADP + beta-L-Arabinose <=> NADPH + H+ + L-Arabinono-1,4-lactone. EC 1.1.1.46; dG'0 -2.2 +/- 0.5 kcal/mol (eQuilibrator)
12. RXN-8774.c (rxn25137): L-ARABINOSE + NAD-P-OR-NOP <=> H+ + L-Arabinono-1,4-lactone + NADH-P-OR-NOP. EC 1.1.1.46
13. RXN-8775.c (rxn25138): H2O + 2,5-Dioxopentanoate + NAD-P-OR-NOP <=> 2-Oxoglutarate + 2 H+ + NADH-P-OR-NOP. EC 1.2.1.26
14. RXN-8775.c.metaexp.NAD_NADH (rxn37372): H2O + NAD + 2,5-Dioxopentanoate => NADH + 2-Oxoglutarate + 2 H+. EC 1.2.1.26; dG'0 -9.2 +/- 0.6 kcal/mol (eQuilibrator)
15. unnamed reaction (rxn41582): L-Arabinofuranose + NAD-P-OR-NOP <=> H+ + L-Arabinono-1,4-lactone + NADH-P-OR-NOP. EC 1.1.1.376
16. unnamed reaction (rxn45051): L-Arabinofuranose <=> L-Arabinose. dG'0 -0.7 +/- 0.1 kcal/mol (openTECR)

Classes: L-arabinose Degradation; Sugar Alcohol Degradation; Sugar Degradation; Sugar Derivative Degradation; Carbohydrate Degradation; Secondary Metabolite Degradation; Degradation/Utilization/Assimilation

Contained in: superpathway of pentose and pentitol degradation